45 reactions in ModelSEED biochemistry, ordered through shared intermediates.

1. rxn00511 | N6-(L-1,3-Dicarboxypropyl)-L-lysine:NADP+ oxidoreductase (L-lysine-forming) | H2O + NADP + Saccharopine <=> NADPH + 2-Oxoglutarate + L-Lysine + H+ | EC 1.5.1.8; dG'0 8.9 +/- 2.1 kcal/mol (dGPredictor)
2. rxn00309 | L-Lysine:NAD+ 6-oxidoreductase (deaminating) | H2O + NAD + L-Lysine <=> NADH + NH3 + H+ + Allysine | EC 1.4.1.18; dG'0 9.5 +/- 0.6 kcal/mol (eQuilibrator)
3. rxn02226 | L-2-Aminoadipate-6-semialdehyde:NAD+ 6-oxidoreductase | H2O + NAD + Allysine => NADH + 2 H+ + L-2-Aminoadipate | EC 1.2.1.31
4. rxn01423 | L-2-aminoadipate:2-oxoglutarate aminotransferase | 2-Oxoglutarate + L-2-Aminoadipate <=> L-Glutamate + 2-Oxoadipate | EC 2.6.1.39; dG'0 -0.2 +/- 0.0 kcal/mol (openTECR)
5. rxn01418 | 2-oxoadipate dehydrogenase complex | NAD + CoA + 2-Oxoadipate <=> NADH + CO2 + Glutaryl-CoA | EC 1.2.4.2, 1.8.1.4, 2.3.1.61
6. rxn43527 | unnamed reaction | Succinyl-CoA + Glutarate <=> Succinate + Glutaryl-CoA | dG'0 -0.2 +/- 0.4 kcal/mol (eQuilibrator)
7. rxn01579 | L-Pipecolate:NADP+ 2-oxidoreductase | NADP + L-Pipecolate <=> NADPH + 2 H+ + delta1-Piperideine-2-carboxylate | EC 1.5.1.1, 1.5.1.21; dG'0 2.8 +/- 0.3 kcal/mol (openTECR)
8. rxn01580 | L-Pipecolate:oxygen 1,6-oxidoreductase | O2 + L-Pipecolate => H2O2 + H+ + delta1-Piperideine-6-L-carboxylate | EC 1.5.3.7
9. rxn01664 | (S)-2-Amino-6-oxohexanoate hydro-lyase (spontaneous) | H2O + H+ + delta1-Piperideine-6-L-carboxylate <=> Allysine | EC 1.4.1.18
10. rxn02227 | L-2-Aminoadipate-6-semialdehyde:NADP+ 6-oxidoreductase | H2O + NADP + Allysine => NADPH + 2 H+ + L-2-Aminoadipate | EC 1.2.1.31
11. rxn21161 | RXN-8162.c | NADH + H+ + L-2-Aminoadipate => 2 H2O + NAD + delta1-Piperideine-6-L-carboxylate | EC 1.2.1.31
12. rxn01662 | N6-(L-1,3-Dicarboxypropyl)-L-lysine:NAD+ oxidoreductase | H2O + NAD + Saccharopine <=> NADH + L-Glutamate + H+ + Allysine | EC 1.5.1.9
13. rxn17202 | L-alpha-aminoadipate delta-semialdehyde:NAD+ oxidoreductase | H2O + Allysine + NAD-P-OR-NOP <=> 2 H+ + L-2-Aminoadipate + NADH-P-OR-NOP | EC 1.2.1.31
14. rxn19247 | short-chain acyl-coenzyme A dehydrogenase | Butyryl-CoA + ETF-Oxidized <=> Crotonyl-CoA + ETF-Reduced | EC 1.3.8.1
15. rxn18959 | L-3-aminobutyryl-CoA ammonia-lyase (crotonoyl-CoA-forming) | 3-Aminobutanoyl-CoA <=> NH3 + Crotonyl-CoA | EC 4.3.1.14; dG'0 -0.3 +/- 0.7 kcal/mol (eQuilibrator)
16. rxn43338 | unnamed reaction | CoA => 2 Acetyl-CoA
17. rxn00173 | acetyl-CoA:phosphate acetyltransferase | Phosphate + Acetyl-CoA <=> CoA + Acetylphosphate | EC 2.3.1.8; dG'0 2.9 +/- 0.2 kcal/mol (openTECR)
18. rxn00225 | ATP:acetate phosphotransferase | ATP + Acetate <=> ADP + Acetylphosphate | EC 2.7.2.1, 2.7.2.15; dG'0 3.2 +/- 0.4 kcal/mol (openTECR)
19. rxn44946 | unnamed reaction | L-Pipecolate + NAD-P-OR-NOP <=> 2 H+ + delta1-Piperideine-2-carboxylate + NADH-P-OR-NOP
20. rxn00178 | Acetyl-CoA:acetyl-CoA C-acetyltransferase | 2 Acetyl-CoA <=> CoA + Acetoacetyl-CoA | EC 2.3.1.9; dG'0 5.7 +/- 0.6 kcal/mol (openTECR)
21. rxn00994 | Butanoyl-CoA:acetoacetate CoA-transferase | Butyryl-CoA + Acetoacetate <=> Butyrate + Acetoacetyl-CoA | EC 2.8.3.9; dG'0 2.8 +/- 1.5 kcal/mol (dGPredictor)
22. rxn00310 | L-lysine:oxygen 2-oxidoreductase (deaminating) | H2O + O2 + L-Lysine => NH3 + H2O2 + 2-Oxo-6-aminocaproate | EC 1.4.3.14
23. rxn02916 | R04175 | 2-Oxo-6-aminocaproate => H2O + H+ + delta1-Piperideine-2-carboxylate
24. rxn00312 | L-Lysine:oxygen 2-oxidoreductase (decarboxylating) | O2 + L-Lysine => H2O + CO2 + 5-Aminopentanamide | EC 1.13.12.2
25. rxn01630 | 5-Aminopentanamide amidohydrolase | H2O + 5-Aminopentanamide <=> NH3 + 5-Aminopentanoate | EC 3.5.1.30; dG'0 -2.9 +/- 0.6 kcal/mol (eQuilibrator)
26. rxn01631 | 5-Aminopentanoate:2-oxoglutarate aminotransferase | 2-Oxoglutarate + 5-Aminopentanoate <=> L-Glutamate + 5-Oxopentanoate | EC 2.6.1.48; dG'0 -0.1 +/- 0.5 kcal/mol (eQuilibrator)
27. rxn01729 | glutarate-semialdehyde:NAD+ oxidoreductase | H2O + NAD + 5-Oxopentanoate => NADH + 2 H+ + Glutarate | EC 1.2.1.20; dG'0 -8.9 +/- 0.4 kcal/mol (eQuilibrator)
28. rxn24659 | RXN-8167.c | Glutarate => 2-Oxoadipate | dG'0 -25.9 +/- 1.1 kcal/mol (Group contribution)
29. rxn46681 | 2-oxoadipate decarboxylase | H2O + 2-Oxoadipate => CO2 + 2 H+ + Glutarate | dG'0 -28.6 +/- 1.1 kcal/mol (Group contribution)
30. rxn00315 | L-Lysine:pyruvate aminotransferase | Pyruvate + L-Lysine <=> L-Alanine + Allysine | EC 2.6.1.71; dG'0 -0.6 +/- 0.6 kcal/mol (eQuilibrator)
31. rxn00317 | L-Lysine:2-oxoglutarate 6-aminotransferase | 2-Oxoglutarate + L-Lysine <=> L-Glutamate + Allysine | EC 2.6.1.36; dG'0 -0.5 +/- 0.6 kcal/mol (eQuilibrator)
32. rxn19024 | ACETCAPR-RXN.c | 2-Oxoglutarate + N6-acetyl-L-lysine <=> L-Glutamate + 2-Oxo-6-acetamidocaproate | EC 2.6.1.-; dG'0 -0.3 +/- 0.5 kcal/mol (eQuilibrator)
33. rxn02893 | R04142 | H2O + NAD + 2-Oxo-6-acetamidocaproate => NADH + CO2 + H+ + 5-Acetamidopentanoate | EC 1.1.1.-, 1.2.4.-
34. rxn01632 | 5-Acetamidopentanoate amidohydrolase | H2O + 5-Acetamidopentanoate <=> Acetate + 5-Aminopentanoate | EC 3.5.1.-, 3.5.1.63; dG'0 -1.5 +/- 0.5 kcal/mol (eQuilibrator)
35. rxn00320 | lysine racemase | L-Lysine <=> D-Lysine | EC 5.1.1.5, 5.1.1.9; dG'0 -0.0 +/- 0.0 kcal/mol (openTECR)
36. rxn24658 | RXN-8163.c | D-Lysine => delta1-Piperideine-2-carboxylate
37. rxn00321 | L-Lysine 2,3-aminomutase | L-Lysine <=> L-beta-Lysine | EC 5.4.3.2; dG'0 -1.1 +/- 0.1 kcal/mol (openTECR)
38. rxn19233 | (3S)-3,6-diaminohexanoate 5,6-aminomutase | L-beta-Lysine <=> (3S,5S)-3,5-diaminocaproate | EC 5.4.3.3; dG'0 0.8 +/- 0.6 kcal/mol (eQuilibrator)
39. rxn17239 | L-erythro-3,5-diaminohexanoate dehydrogenase | H2O + NAD + (3S,5S)-3,5-diaminocaproate <=> NADH + NH3 + H+ + (S)-5-Amino-3-oxohexanoate | EC 1.4.1.11; dG'0 3.3 +/- 1.2 kcal/mol (openTECR)
40. rxn20665 | R125-RXN.c | Acetyl-CoA + (S)-5-Amino-3-oxohexanoate <=> Acetoacetate + 3-Aminobutanoyl-CoA | EC 2.3.1.247; dG'0 -0.9 +/- 0.6 kcal/mol (eQuilibrator)
41. rxn00322 | L-lysine carboxy-lyase (cadaverine-forming) | L-Lysine + H+ => CO2 + Cadaverine | EC 4.1.1.18
42. rxn20056 | LYSACET-RXN.c | Acetyl-CoA + L-Lysine <=> CoA + H+ + N6-acetyl-L-lysine | EC 2.3.1.32; dG'0 -6.0 +/- 0.6 kcal/mol (eQuilibrator)
43. rxn24668 | RXN-8182.c | H2O + NADP + 5-Oxopentanoate => NADPH + 2 H+ + Glutarate | EC 1.2.1.20; dG'0 -9.0 +/- 0.4 kcal/mol (eQuilibrator)
44. rxn24718 | RXN-8243.c | H2O2 + 2-Oxo-6-aminocaproate => H2O + CO2 + 5-Aminopentanoate | dG'0 -91.0 +/- 1.3 kcal/mol (Group contribution)
45. rxn42530 | unnamed reaction | H2O + O2 + D-Lysine => NH3 + H2O2 + 2-Oxo-6-aminocaproate

The MetaCyc pathway above is superpathway of L-lysine degradation.
Classes: L-lysine Degradation; Proteinogenic Amino Acid Degradation; Amino Acid Degradation; Degradation/Utilization/Assimilation
Contains: acetate and ATP formation from acetyl-CoA I; L-lysine degradation I; L-lysine degradation III; L-lysine degradation IV; L-lysine degradation IX; L-lysine degradation V; L-lysine degradation VI; L-lysine degradation VII; L-lysine degradation VIII; L-lysine degradation XI (mammalian); L-lysine fermentation to acetate and butanoate